Pathway figure: Polarization and metabolic alterations of M1 and M2 macrophages
Paper: Metabolic reprogramming of macrophages in chronic obstructive pulmonary disease. Ziwen Qin, et al. Front Immunol. 2025 Nov 26;16(NA). PMC12689361, F2
Candidate Homo sapiens genes, from OCR of the figure and alias matching: CD86, FAS, CD163, ARG1, TH

Caption: Polarization and metabolic alterations of M1 and M2 macrophages. M1 and M2 macrophages exhibit distinct functional phenotypes shaped by specific stimuli. M1 polarization is driven by LPS, IFN-γ, and TLRs, leading to production of pro-inflammatory mediators (e.g., IL-1β, IL-12, IL-23, ROS, TNF-α). The metabolic changes of M1 macrophages were characterized by enhanced glycolysis, disruption of the TCA cycle, and damage to OXPHOS, accompanied by downregulation of FAO. M2 polarization mainly depended on the complete TCA cycle, OXPHOS, and FAO. M2 polarization is primarily induced by IL-4, IL-13, etc., and characterized by anti-inflammatory/pro-fibrotic responses, exemplified by IL-10 and TGF-β1 release. IL, lnterleukin; MHC-II, major histocompatibility complex II; GM-CSF, granulocyte-macrophage colony-stimulating factor; Acetyl-CoA, acetyl coenzyme A; Acyl-CoA, acyl-coenzyme A; FAO, fatty acid oxidation; Glu, glucose; G6P, Glucose 6-phosphate; OXPHOS, oxidative phosphorylation; ADP, adenosine-diphosphate; ATP, adenosine-triphosphate;α-KG, α-Ketoglutaric acid; ARG1, arginase 1; IFN-γ, interferon γ; TNF-α, tumor necrosis factor-alpha; TGF-β, transforming growth factor-beta; VEGF, vascular endothelial growth factor; LPS, lipopolysaccharide; NO, nitric acid; iNOS, inducible nitric oxide synthase; PPP, pentose phosphate pathway; ROS, reactive oxygen species; mtROS, mitochondrial ROS; TCA, tricarboxylic acid; TLRs, Toll-like receptors
